S-methyl benzo(1,2,3)thiadiazole-7-carbothioate
Gallus gallus, Comparative Toxicogenomics Database, MeSH C099403

Interactions in context:
- S-methyl benzo(1,2,3)thiadiazole-7-carbothioate inhibits the reaction [[6-fluorotestosterone co-treated with Norgestrel] binds to and results in increased activity of AR protein] (PMID 33049310)
